Kinase: RPS6KA1 (ribosomal protein S6 kinase A1)
Organism: Homo sapiens
Source: PhosphoSitePlus kinase-substrate dataset
Notation: residue and position, then seven residues on each side, with modifiable residues in lower case

Substrates (54):
- APAF1 (apoptotic peptidase activating factor 1): S268 LLTTRDksVTDsVMG in NB-ARC (in vivo and in vitro); S357 FKRIRKSsSYDYEAL in NB-ARC (in vivo and in vitro)
- ARHGAP31 (Rho GTPase activating protein 31): S1106 KGKNRPSsLNLDPAI (in vivo); S1178 ALTGRRNsAPVsVsA (in vivo)
- BAD (BCL2 associated agonist of cell death): S75 EIRsRHssyPAGtED in Bcl-2_BAD (in vivo and in vitro)
- CARHSP1 (calcium regulated heat stable protein 1): S52 tRRtrtFsAtVRAsQ (in vitro)
- CCT2 (chaperonin containing TCP1 subunit 2): S260 GsRVRVDstAkVAEI in Cpn60_TCP1 (in vivo and in vitro)
- CDC25A (cell division cycle 25A): S295 TKrRKsMsGASPkES in M-inducer_phosp (in vivo and in vitro); S293 GSTKrRKsMsGASPk in M-inducer_phosp (in vivo and in vitro)
- CDC25B (cell division cycle 25B): T355 NkRRRsVtPPEEQQE in M-inducer_phosp (in vivo and in vitro); S353 VQNkRRRsVtPPEEQ in M-inducer_phosp (in vivo and in vitro)
- CDC25C (cell division cycle 25C): S247 kVKKkYFsGQGkLRK in M-inducer_phosp (in vitro)
- CDC34 (cell division cycle 34, ubiquitin conjugating enzyme): T162 KGkDREYtDIIrkQV in UQ_con (in vivo and in vitro)
- CDKN1B (cyclin dependent kinase inhibitor 1B): T198 PGLRRRQt_______ (in vivo and in vitro, rat kinase); S10 NVRVSNGsPsLErMD (in vitro, rat kinase)
- CHEK1 (checkpoint kinase 1): S280 AKRPRVtsGGVsEsP (in vivo and in vitro)
- CIC (capicua transcriptional repressor): S301 EtRERsMsEtGtAAA (in vivo and in vitro); S173 PGKRRtQsLsALPKE (in vivo and in vitro)
- CREB1 (cAMP responsive element binding protein 1): S119 EILsRRPsyRkILND in pKID (in vivo and in vitro)
- DAPK1 (death associated protein kinase 1): S289 QALSRKAsAVNMEkF (in vivo)
- DEPTOR (DEP domain containing MTOR interacting protein): S287 sMssCGssGyFsssP (in vivo and in vitro); S286 ssMssCGssGyFsss (in vivo and in vitro); S291 CGssGyFsssPtLss (in vivo and in vitro)
- EEF2K (eukaryotic elongation factor 2 kinase): S366 sPQVRtLsGSRPPLL (in vivo and in vitro)
- EIF4B (eukaryotic translation initiation factor 4B): S425 sRtGsEssQtGtstt (in vitro); S422 RERsRtGsEssQtGt (in vivo and in vitro)
- EPHA2 (EPH receptor A2): S897 RVsIRLPstsGsEGV (in vivo and in vitro)
- ESR1 (estrogen receptor 1): S167 GGRERLAsTNDkGSM in Oest_recep (in vivo and in vitro)
- ETV1 (ETS variant transcription factor 1): S216 PMYQRQMsEPNIPFP in ETS_PEA3_N (in vivo and in vitro, rat kinase); S191 HRFRRQLsEPCNSFP in ETS_PEA3_N (in vivo and in vitro, rat kinase); S334 PTYQRRGsLQLWQFL (in vitro, rat kinase)
- FLNA (filamin A): S2152 tRRRRAPsVANVGsH in Filamin (in vivo and in vitro)
- FOS (Fos proto-oncogene, AP-1 transcription factor subunit): S362 AAAHRKGssSNEPSS (in vivo)
- GMFB (glia maturation factor beta): T27 KFRFRKEtNNAAIIM in Cofilin_ADF (in vitro)
- GSK3B (glycogen synthase kinase 3 beta): S9 SGRPRttsFAEsCkP (in vivo and in vitro)
- ITGB4 (integrin subunit beta 4): S1364 PSGsQRPsVSDDTGC (in vivo)
- LCP1 (lymphocyte cytosolic protein 1): S5 ___MARGsVsDEEMM (in vivo and in vitro)
- MAGI1 (membrane associated guanylate kinase, WW and PDZ domain containing 1): S741 QPLERKDsQNSSQHs in MAGI_u5 (in vivo)
- MAPK7 (mitogen-activated protein kinase 7): S496 SRLRDGPsAPLEAPE (in vivo)
- METTL1 (methyltransferase 1, tRNA methylguanosine): S27 YYRQrAHsNPMADHT (in vivo and in vitro)
- MITF (melanocyte inducing transcription factor): S409 KTSsRRSsMSMEETE in DUF3371 (in vivo and in vitro)
- MXD1 (MAX dimerization protein 1): S145 IERIRMDsIGSTVSS (in vivo and in vitro)
- NDRG2 (NDRG family member 2): S350 RsRsRtLsQssEsGt (in vitro); S332 LsRsRtAsLtsAAsV (in vitro)
- NFKBIA (NFKB inhibitor alpha): S32 LLDDRHDsGLDsMkD (in vitro)
- NHERF1 (NHERF family PDZ scaffold protein 1): T156 ELRPRLCtMKKGPsG in PDZ (in vivo and in vitro)
- OSTF1 (osteoclast stimulating factor 1): S202 TDAVRtLsNAEDyLD (in vivo and in vitro)
- PDCD4 (programmed cell death 4): S457 RGRKRFVsEGDGGRL (in vivo and in vitro); S76 RDsGrGDsVsDsGsD (in vivo)
- RANBP3 (RAN binding protein 3): S126 VKRERtssLtQFPPs (in vivo and in vitro)
- RELA (RELA proto-oncogene, NF-kB subunit): S276 sMQLRRPsDRELsEP in RHD_dimer (in vivo)
- REPS1 (RALBP1 associated Eps domain containing 1): S709 PVRRRLksEDELRPE (in vivo and in vitro)
- RIOK2 (RIO kinase 2): S483 QYRTRtLsItssGsA (in vivo and in vitro)
- RPS6 (ribosomal protein S6): S236 AKRRRLssLRAstsK (in vivo and in vitro); S235 IAKRRRLssLRAsts (in vivo and in vitro)
- RPS6KA1 (ribosomal protein S6 kinase A1): K335 KLYRREIkPPFKPAV (in vitro); K110 VRDRVRTkMERDILA (in vitro); K421 FSDGYVVkETIGVGS (in vitro)
- RPTOR (regulatory associated protein of MTOR complex 1): S721 tPrLrsVssyGNIRA (in vivo and in vitro); S719 PCtPrLrsVssyGNI (in vivo and in vitro); S722 PrLrsVssyGNIRAV (in vivo and in vitro)
- SENP2 (SUMO specific peptidase 2): T369 TDDLLELtEDMEKEI (in vivo)
- SLC9A1 (solute carrier family 9 member A1): S703 MsRARIGsDPLAyEP (in vivo and in vitro)
- SOS1 (SOS Ras/Rac guanine nucleotide exchange factor 1): S1134 PHGPRsAsVssISLT (in vivo); S1161 PPRRRPEsAPAEssP (in vivo)
- SRF (serum response factor): S103 RGLKRsLsEMEIGMV (in vitro, mouse kinase)
- TBC1D4 (TBC1 domain family member 4): S318 EFRsRCssVtGVQRR in PID (in vitro); S570 AKRsLtssLENIFsr (in vitro); S751 EGRKRtsstCsNEsL (in vitro); S341 QPRRRHAsAPsHVQP in PID (in vitro); T642 QFRRRAHtFsHPPss (in vitro); T568 NKAKRsLtssLENIF (in vitro); S588 RMRGRLGsVDsFERs (in vitro); S666 GRAQGVRsPLLRQSS (in vitro)
- TERF2IP (TERF2 interacting protein): S205 GDAPVsPssQkLKRK (in vivo and in vitro)
- TSC2 (TSC complex subunit 2): S1798 GQRKRLIssVEDFTE (in vivo)
- UBR5 (ubiquitin protein ligase E3 component n-recognin 5): S2483 ENRKRHGssRsVVDM (in vivo and in vitro); T637 PYKRRRstPAPKEEE (in vitro); S1227 DCKLKRTsPTAYCDC (in vitro)
- VASP (vasodilator stimulated phosphoprotein): T278 LARRRKAtQVGEktP (in vivo and in vitro)
- WWC1 (WW and C2 domain containing 1): S947 CRLNRsDsDSSTLSK (in vivo and in vitro); T929 stIIRsKtFsPGPQS (in vivo and in vitro)
- YBX1 (Y-box binding protein 1): S102 NPRKyLrsVGDGEtV in CSD (in vivo and in vitro)
